albendazole sulfoxide
Bos taurus, Comparative Toxicogenomics Database, MeSH C027186

Interactions in context:
- albendazole sulfoxide inhibits the reaction [ABCG2 protein results in increased transport of bisbenzimide ethoxide trihydrochloride] (PMID 24389113)

Effects on cell and tissue processes:
- albendazole sulfoxide inhibits the reaction [ABCG2 protein affects positive regulation of transport], in Madin Darby Canine Kidney Cells (PMID 24389113)
